Relations of Homo sapiens HINT2 in Comparative Toxicogenomics Database, through Pathway Commons
This database curates links between chemicals and genes. Its gene-to-gene pairs are inferred by rule, often only because both genes are linked to the same chemical, so the cited papers may not show a direct effect.

HINT2 has its expression controlled by FGF2 [PMID 37664457].
HINT2 is affected by 5-aza-2'-deoxycytidine [PMID 23300844]; acrylamide [PMID 32763439]; aflatoxin B1 [PMID 27153756]; atrazine [PMID 22378314]; benzo[a]pyrene [PMID 21714911, 32717239]; cisplatin [PMID 23300844, 27392435, 27594783]; copper(II) sulfate [PMID 19549813]; cyclosporin A [PMID 25562108, 27989131]; diuron [PMID 35967413]; doxorubicin [PMID 29803840]; hydralazine [PMID 17183730]; ivermectin [PMID 32959892]; ozone [PMID 35430440]; paracetamol [PMID 25704631]; perfluorooctanoic acid [PMID 26879310]; sunitinib [PMID 31533062]; tetrahydropalmatine [PMID 20109541]; tunicamycin [PMID 29453283]; valproic acid [PMID 17183730, 23179753, 25979313]; zoledronic acid [PMID 28871336].